tryptophyl-glutamyl-histidyl-aspartic acid
Rattus norvegicus, Comparative Toxicogenomics Database, MeSH C513343

Effects on cell and tissue processes:
- tryptophyl-glutamyl-histidyl-aspartic acid analog inhibits the reaction [butaprost results in increased cell death], in Microglia, Cells, Cultured (PMID 25715797)
- tryptophyl-glutamyl-histidyl-aspartic acid analog inhibits the reaction [[Lipopolysaccharides co-treated with IL13 protein] results in increased cell death], in Microglia, Cells, Cultured (PMID 25715797)
